Rrf2 family transcriptional regulator, nitric oxide-sensitive transcriptional repressor
KEGG ortholog K13771
Symbol: nsrR

Functional classification
* KEGG Orthology (KO) > Brite Hierarchies > Protein families: genetic information processing > Transcription factors
* Transcription factors > Prokaryotic type > Helix-turn-helix > Rrf2 family

Genes in model organisms
* Escherichia coli K-12 MG1655: nsrR
* Bacillus subtilis subsp. subtilis 168: nsrR

Cross-references
* COG: COG1959

References
* Bodenmiller DM and Spiro S. The yjeB (nsrR) gene of Escherichia coli encodes a nitric oxide-sensitive transcriptional regulator. J Bacteriol 188:874-81 (2006) doi:10.1128/JB.188.3.874-881.2006
* Tucker NP et al. There's NO stopping NsrR, a global regulator of the bacterial NO stress response. Trends Microbiol 18:149-56 (2010) doi:10.1016/j.tim.2009.12.009
* Rodionov DA et al. Dissimilatory metabolism of nitrogen oxides in bacteria: comparative reconstruction of transcriptional networks. PLoS Comput Biol 1:e55 (2005) doi:10.1371/journal.pcbi.0010055
